naoxintong
Danio rerio, Comparative Toxicogenomics Database, MeSH C571443

Effects on cell and tissue processes:
- naoxintong inhibits the reaction [ponatinib results in increased apoptotic process], in Embryo, Nonmammalian, Brain (PMID 37086871)
- naoxintong inhibits the reaction [ponatinib results in increased macrophage migration], in Embryo, Nonmammalian, Brain (PMID 37086871)
